MNXR154425: Adrenaline Secretion via Secretory Vesicle (ATP Driven)

Reaction: H(+) [side 1] + (R)-adrenaline [side 2] + ADP [side 1] + phosphate [side 1] = (R)-adrenaline [side 1] + ATP [side 1] + H2O [side 1]
Mass and charge balanced. Transport between compartments.
Compounds:
- H(+) (MNXM1; mnx:PROTON), H, charge 1, SMILES [H+]
- (R)-adrenaline (MNXM31772; chebi:71406), C9H14NO3, charge 1, SMILES C[NH2+]C[C@H](O)C1=CC=C(O)C(O)=C1
- ADP (MNXM40333; chebi:456216), C10H12N5O10P2, charge -3, SMILES NC1=NC=NC2=C1N=CN2[C@@H]1O[C@H](COP(=O)([O-])OP(=O)([O-])[O-])[C@@H](O)[C@H]1O
- phosphate (MNXM9; chebi:43474), HO4P, charge -2, SMILES [H]OP(=O)([O-])[O-]
- ATP (MNXM3; chebi:30616), C10H12N5O13P3, charge -4, SMILES NC1=NC=NC2=C1N=CN2[C@@H]1O[C@H](COP(=O)([O-])OP(=O)([O-])OP(=O)([O-])[O-])[C@@H](O)[C@H]1O
- H2O (WATER; mnx:WATER), H2O, charge 0, SMILES [H]O[H]

The same reaction in each source database:
- BiGG ADRNLPVESSEC_1 (Adrenaline Secretion via Secretory Vesicle (ATP Driven)): ADP C10H12N5O10P2 [cytosol] + H+ [cytosol] + Phosphate [cytosol] + Adrenaline [extracellular] = ATP C10H12N5O13P3 [cytosol] + H2O H2O [cytosol] + Adrenaline [cytosol]
- VMH ADRNLPVESSEC: Water [cytosol] + ATP [cytosol] + Adrenaline [cytosol] => h [cytosol] + ADP [cytosol] + hydrogenphosphate [cytosol] + Adrenaline [extracellular]
